# The Voltage-gated Ion Channel (VIC) Superfamily (TC 1.A.1) (part 1 of 6)

Transporter Classification Database family. Class 1: Channels/Pores; subclass 1.A: α-Type Channels. Superfamily: VIC Superfamily. 287 transport systems.

1.A.1.1.1  2 TMS K+ channel (conducts K+ (KD = 8 mM); blocked by Na+ (190 mM) (Renart et al., 2006) and tetrabutylammonium (Iwamoto et al., 2006)). The C-terminal domain mediates pH modulation (Pau et al., 2007).
Example: Skc1 (KcsA) of Streptomyces lividans [Gram-positive bacteria]
Substrates: potassium(1+), water
Protein: kcsA (P0A334) - pH-gated potassium channel KcsA - Streptomyces lividans - 2 TMS - Cell membrane / Multi-pass membrane protein
Structures: 1BL8, 1F6G, 1J95, 1JQ1, 1JQ2, 1JVM, 1K4C, 1K4D, 1R3I, 1R3J, 1R3K, 1R3L, 1S33, 1ZWI, 2A9H, 2ATK, 2BOB, 2BOC, 2DWD, 2DWE, 2H8P, 2HG5, 2HJF, 2HVJ, 2HVK, 2IH1, 2IH3, 2ITC, 2ITD, 2JK5, 2NLJ, 2P7T, 2QTO, 2W0F, 3EFF, 3GB7, 3IFX, 3IGA, 1S5H, 3F5W, 3F7V, 3F7Y, 3FB5, 3FB6, 3FB7, 3FB8, 3HPL, 3OGC, 3OR6, 3OR7, 3PJS, 3STL, 3STZ, 4LBE, 4LCU, 4MSW, 4UUJ, 5e1a, 5ebl, 5ebw, 5ec1, 5ec2, 5j9p, 5EBM, 5VK6, 5VKE, 5VKH, 6NFU, 6NFV, 6PA0, 6W0A, 6W0B, 6W0C, 6W0D, 6W0E, 6W0F, 6W0G, 6W0H, 6W0I, 6W0J
PMIDs: 7489706, 10757971, 9782060, 9525859, 11158168, 11573095, 11689935, 11689936
Pfam: PF07885

1.A.1.1.2  2 TMS K+ channel Gram-positive bacteria LctB of Bacillus stearothermophilus

1.A.1.1.22  TMS K+ channelGram-positive bacteriaLctB of Bacillus stearothermophilus

1.A.1.2.1  Voltage-sensitive K+ channel (PNa+/PK+ ≈ 0.1) Animals Shab11 of Drosophila melanogaster
Substrates: potassium(1+)
Protein: Shab (P17970) - Potassium voltage-gated channel protein Shab - Drosophila melanogaster (Fruit fly) - 8 TMS - Membrane / Multi-pass membrane protein
PMIDs: 2493160, 2333511, 2336395, 10419540, 10731132, 12537572
Pfam: PF00520, PF02214

1.A.1.2.2  Voltage-sensitive K+ channel
Example: Shaw2 of Drosophila melanogaster [Animals]
Substrates: potassium(1+)
Protein: Shaw (P17972) - Potassium voltage-gated channel protein Shaw - Drosophila melanogaster (Fruit fly) - 5 TMS - Membrane / Multi-pass membrane protein
PMIDs: 2333511, 2336395, 10731132, 12537572
Pfam: PF00520, PF02214

1.A.1.2.3  Voltage-sensitive fast transient outward current neurons and muscle in flies and worms (Fawcett et al., 2006)Animals Shal2 of Drosophila melanogaster
Substrates: potassium(1+)
Protein: Shal (P17971) - Potassium voltage-gated channel protein Shal - Drosophila melanogaster (Fruit fly) - 7 TMS - Membrane / Multi-pass membrane protein
PMIDs: 2333511, 2336395, 10731132, 12537572
Pfam: PF00520, PF02214, PF11601

1.A.1.2.4  Margatoxin-sensitive voltage-gated K+ channel, Kv1.3 (in plasma and mitochondrial membranes of T lymphocytes) (Szabò et al., 2005). Kv1.3 associates with the sequence similar (>80%) Kv1.5 protein in macrophage forming heteromers that like Kv1.3 homomers are r-margatoxin sensitive (Vicente et al., 2006). However, the heteromers have different biophysical and pharmacological properties.
Example: Kv1.3 homomers and Kv1.3/Kv1.5 heteromers of Homo sapiens (P22001) Kv1.3 (P22001) Kv1.5 (P19024) [Animals]
Substrates: potassium(1+)
Proteins: KCNA3 (P22001) - Potassium voltage-gated channel subfamily A member 3 - Homo sapiens (Human) - 7 TMS - Membrane / Multi-pass membrane protein; KCNA5 (P22460) - Potassium voltage-gated channel subfamily A member 5 - Homo sapiens (Human) - 6 TMS - Membrane / Multi-pass membrane protein
Structures: 4BGC
OMIM: 176263, 176267, 612240
PMIDs: 7829094, 16710414, 15489334, 1986382, 1373731, 1547020, 2001794, 1349297, 8505626, 11524461, 16466689, 16772329, 17261810, 19413330, 16959974
Pfam: PF00520, PF02214

1.A.1.2.5  Voltage-gated K+ channel subfamily D, member 2, Kv4.2 in neurons and muscle; forms complexes with auxiliary subunits and scaffolding proteins via its N-terminus, influencing trafficking and gating. The C-terminus interacts with KChIP2 to influence gating, surface trafficking and gene expression (Han et al., 2006; Schwenk et al., 2008). KChIPs (229aas for KChIP4a; AAL86766) are homologous to domains in NADPH oxidases (5.B.1).AnimalsKv4.2 of Homo sapiens (Q9NZV8)
Substrates: potassium(1+)
Protein: KCND2 (Q9NZV8) - A-type voltage-gated potassium channel KCND2 - Homo sapiens (Human) - 7 TMS - Cell membrane / Multi-pass membrane protein
OMIM: 605410
PMIDs: 9843794, 10470851, 10551270, 10729221, 12853948, 15489334, 11102480, 10676964, 11287421, 11847232, 12451113, 15454437, 15358149, 14623880, 14980201, 14980207, 19213956
Pfam: PF00520, PF02214, PF11601

1.A.1.2.6  Voltage-gated K+ channel, ShakerAnimalsShaker of Drosophila melanogaster (CAA29917)
Substrates: potassium(1+)
Protein: Sh (P08510) - Potassium voltage-gated channel protein Shaker - Drosophila melanogaster (Fruit fly) - 7 TMS - Membrane / Multi-pass membrane protein
Structures: 1HO2, 1HO7
PMIDs: 2441471, 16453805, 2456921, 2448635, 10731132, 12537572, 12537569, 2440582, 3272175, 12907802, 15858564, 17893096, 12023222
Pfam: PF00520, PF02214

1.A.1.2.7  Electrically silent lens epithelium K+ channel (Delayed rectifier K+ channel α-subunit, Kv9.1 (Shepard & Rae, 1999))
Example: Kv9.1 of Homo sapiens (Q96KK3) [Animals]
Substrates: potassium(1+)
Protein: KCNS1 (Q96KK3) - Delayed-rectifier potassium channel regulatory subunit KCNS1 - Homo sapiens (Human) - 6 TMS - Cell membrane / Multi-pass membrane protein
OMIM: 602905
PMIDs: 10484328, 11780052, 15489334
Pfam: PF00520, PF02214

1.A.1.2.8  Voltage gated K+ channel/MiNK related peptide (MiRP) complex, KVS1(α)/MPS-1/MiRPβ (expressed in chemo- and mechano-sensory neurons. Involved in chemotaxis, mechanotransduction and locomotion (Bianchi et al., 2003)). KVS-1 and KVS-2 are homologous; MPS-1 is member of the MiNK family (8.A.10). KVS-1/MPS-1 association involves hydrophobic forces (Wang and Sesti, 2007).
Example: KVS-1 (α)/ MPS-1 (MiRPβ) of Caenorhabditis elegans KVS-1 (α) (Q86GI9) MPS-1 (MiRPβ) (Q86GJ0) [Animals]
Substrates: potassium(1+)
Proteins: Q86GI9 - KVS-1 - Caenorhabditis elegans - 6 TMS - Cell membrane / Multi-pass membrane protein; Q86GJ0 - MPS-1 - Caenorhabditis elegans - 1 TMS
PMIDs: 12533541
Pfam: PF00520, PF02214

1.A.1.2.9  Brain-specific regulatory α-chain homologue that coassembles with other α-subunits to form active heteromultimeric K+ channels of unique kinetic properties, Kv2.3r. The functional expression of this regulatory α-subunit represents a novel mechanism without precedents in voltage-gated channels, which contributes to the functional diversity of K+ channels (Castellano et al., 1997).AnimalsKv2.3r of Rattus norvegicus (P97557)
Substrates: potassium(1+)
Protein: Kcnv1 (P97557) - Potassium voltage-gated channel subfamily V member 1 - Rattus norvegicus (Rat) - 6 TMS - Cell membrane / Multi-pass membrane protein
PMIDs: 9169526
Pfam: PF00520, PF02214

1.A.1.2.10  Voltage-gated K+ channel, chain A, Shaker-related, Kv1.2 (Crystal structure known, Long et al., 2007)AnimalsKv1.2 of Homo sapiens (P16389)
Substrates: potassium(1+), hydron, inorganic cation
Protein: KCNA2 (P16389) - Potassium voltage-gated channel subfamily A member 2 - Homo sapiens (Human) - 8 TMS - Membrane / Multi-pass membrane protein
Structures: 3lut
OMIM: 176262
Pfam: PF00520, PF02214

1.A.1.2.11  Voltage-gated K+ channel, Shab-related, Kv2.1 (858aas) (Crystal structure known, Long et al., 2007).AnimalsKv2.1 of Homo sapiens (Q14721)
Substrates: potassium(1+)
Protein: KCNB1 (Q14721) - Potassium voltage-gated channel subfamily B member 1 - Homo sapiens (Human) - 6 TMS - Membrane / Multi-pass membrane protein
OMIM: 600397
PMIDs: 8081723, 1283219, 11780052
Pfam: PF00520, PF02214, PF03521

1.A.1.2.12  Voltage-gated K+ channel, Kv1.1 (Regulated by syntaxin through dual action on channel surface expression and conductance; Feinshreiber et al., 2009).
Example: Kv1.1 of Homo sapiens (Q09470) [Animals]
Substrates: potassium(1+)
Protein: KCNA1 (Q09470) - Potassium voltage-gated channel subfamily A member 1 - Homo sapiens (Human) - 6 TMS - Membrane / Multi-pass membrane protein
Structures: 2AFL
OMIM: 160120, 176260
PMIDs: 16541075, 15489334, 2128063, 12907802, 15837928, 7842011, 8541859, 8845167, 8871592, 9600245, 10355668, 11026449, 11013453, 15532032, 17136396
Pfam: PF00520, PF02214

1.A.1.2.13  Voltage-gated K+ channel subfamily C member 3,KCNC3 or Kv3.3. It is negatively modulated by protein kinase C (Desai et al., 2008). Phosphorylation of Kv3.3 by PKC may allow neurons to maintain action potential height during stimulation at high frequencies, and therefore contributes to stimulus-induced changes in the intrinsic excitability of neurons such as those of the auditory brainstem (Desai et al., 2008). N-glycosylation impacts the sub-plasma membrane localization and activity of Kv3.1b-containing channels, and N-glycosylation processing of Kv3.1b-containing channels contributes to neuronal excitability (Hall et al. 2017). Spinocerebellar ataxia (SCA), a genetically heterogeneous disease characterized by cerebellar ataxia, involves the abnormal expansion of repeat sequences as well as the mutation of K+ and Ca2+ channel genes (Tada et al. 2020). A missense mutation in Kcnc3 causes hippocampal learning deficits in mice (Xu et al. 2022). Thus, Kv3.3 expression is enhanced by a variant in the Kozak sequence of KCNC3 (Reis et al. 2024). Activation of a Kv3.3 potassium channel mutation that causes Spinocerebellar Ataxia promotes aggregation of the RhoGEF domain-containing protein, puratrophin-1 (Plekhg4) of 1191 aas (Zhang et al. 2025).
Example: Kv3.3 of Homo sapiens (Q14003) [Eukaryota, Metazoa, Chordata]
Substrates: potassium(1+)
Protein: KCNC3 (Q14003) - Voltage-gated potassium channel KCNC3 - Homo sapiens (Human) - 6 TMS - Membrane / Multi-pass membrane protein
PMIDs: 10712820, 15057824, 16501573
Pfam: PF00520, PF02214, PF11404

1.A.1.2.14  Voltage-gated delayed rectifier K+ channel, Kv1 of the octopus. RNA editing underlies adaption (Garrett and Rosenthal, 2012). 94% identical to the squid giant axon delayed rectifier voltage-dependent potassium channel, SqKv1A (Q25376).
Example: Kv1 of Octopus vulgaris (H2EZS9) [Eukaryota, Metazoa, Mollusca]
Substrates: potassium(1+)
Protein: H2EZS9 - Potassium channel Kv1 - Octopus vulgaris (Common octopus) - 6 TMS
PMIDs: 22223739
Pfam: PF00520, PF02214

1.A.1.2.15  Potassium voltage-gated channel subfamily S member 3 (Delayed-rectifier K(+) channel alpha subunit 3) (Voltage-gated potassium channel subunit Kv9.3)
Example: KCNS3 of Homo sapiens [Eukaryota, Metazoa, Chordata]
Substrates: potassium(1+)
Protein: KCNS3 (Q9BQ31) - Delayed-rectifier potassium channel regulatory subunit KCNS3 - Homo sapiens (Human) - 7 TMS - Cell membrane / Multi-pass membrane protein
PMIDs: 10484328, 15815621, 15489334
Pfam: PF00520, PF02214

1.A.1.2.16  Potassium voltage-gated channel subfamily S member 2 (Delayed-rectifier K(+) channel alpha subunit 2) (Voltage-gated potassium channel subunit Kv9.2)
Example: KCNS2 of Homo sapiens [Eukaryota, Metazoa, Chordata]
Substrates: potassium(1+)
Protein: KCNS2 (Q9ULS6) - Delayed-rectifier potassium channel regulatory subunit KCNS2 - Homo sapiens (Human) - 5 TMS - Cell membrane / Multi-pass membrane protein
PMIDs: 10574461, 14702039, 15489334
Pfam: PF00520, PF02214

1.A.1.2.17  Potassium voltage-gated channel (KCNH) subfamily G member 3 (Voltage-gated potassium channel subunit Kv10.1) (Voltage-gated potassium channel subunit Kv6.3). Splice variants have different properties and can activate cyclin-dependent protein kinases (Ramos Gomes et al. 2015). Control of transport (pore) function by the voltage sensor may involve more than one mechanism (Tomczak et al. 2017). The silent (non transporting) behaviour of Kv6.3 in the ER is caused by the C-terminal part of its sixth transmembrane domain that causes ER retention (Ottschytsch et al. 2005). De novo missense variants in KCNH1 encoding Kv10.1 are responsible for two clinically recognisable phenotypes: Temple-Baraitser syndrome (TBS) and Zimmermann-Laband syndrome (ZLS) (Aubert Mucca et al. 2022). The clinical overlap between these two syndromes suggests that they belong to a spectrum of KCNH1-related encephalopathies. Affected patients have severe intellectual disability (ID) with or without epilepsy, hypertrichosis and distinctive features such as gingival hyperplasia and nail hypoplasia/aplasia (Aubert Mucca et al. 2022).
Example: Kcng3 or Kv10.1of Rattus norvegicus [Eukaryota, Metazoa, Chordata]
Substrates: potassium(1+)
Protein: Kcng3 (Q8R523) - Voltage-gated potassium channel regulatory subunit KCNG3 - Rattus norvegicus (Rat) - 7 TMS - Cell membrane / Multi-pass membrane protein
PMIDs: 11852086
Pfam: PF00520, PF02214

1.A.1.2.18  Potassium voltage-gated channel subfamily F member 1 (Voltage-gated potassium channel subunit Kv5.1) (kH1)
Example: KCNF1 of Homo sapiens [Eukaryota, Metazoa, Chordata]
Substrates: potassium(1+)
Protein: KCNF1 (Q9H3M0) - Voltage-gated potassium channel regulatory subunit KCNF1 - Homo sapiens (Human) - 5 TMS - Membrane / Multi-pass membrane protein
PMIDs: 9434767, 15815621, 15489334, 12445884
Pfam: PF00520, PF02214

1.A.1.2.19  The voltage-gated K+ channel subfamily D member 3, KCND3 or Kv4.3. Mutations cause spinocerebellar ataxia type 19 (Duarri et al. 2012). Positively charged residues in S4 contribute to channel inactivation and recovery (Skerritt and Campbell 2007). The crystal structure of Kv4.3 with its regulatory subunit, Kchip1, has been solved (2NZ0) (Wang et al. 2007). A KCND3 variant in the N-terminus impairs the ionic current of Kv4.3 and is associated with SCA19/22 (Reis et al. 2024).
Example: KCND3 of Homo sapiens [Eukaryota, Metazoa, Chordata]
Substrates: potassium(1+)
Protein: KCND3 (Q9UK17) - A-type voltage-gated potassium channel KCND3 - Homo sapiens (Human) - 7 TMS - Membrane / Multi-pass membrane protein
Structures: 1S1G, 2NZ0

1.A.1.2.20  Shaker K+ channel, Shk-1, Shk1, Kv1 of 536 aas and 6 TMSs. Mediates the voltage-dependent potassium ion permeability of excitable membranes. It plays a role in repolarization and in regulating the pattern of action potential firing. Isoform a expresses currents in a more depolarized voltage range than isoform d (Liu et al. 2011).
Example: Shk-1 of Caenorhabditis elegans [Eukaryota, Metazoa, Nematoda]
Substrates: potassium(1+)
Protein: shk-1 (Q8I4B0) - Potassium voltage-gated channel protein shk-1 - Caenorhabditis elegans - 7 TMS - Membrane / Multi-pass membrane protein

1.A.1.2.21  Shal (SHL-1, Kv4) K+ channels of 578 aas and 6 TMSs are the predominant transient outward current in C. elegans muscle. SHL-1 expression occurs in a subset of neurons, body wall muscle and in male-specific diagonal muscles (Fawcett et al. 2006) and control the excitability of neurons and cardiac myocytes by conducting rapidly activating-inactivating currents. Activity is modulated by three K+ channel interacting (KChIP) soluble auxiliary subunits, NCS-4, NCS-5, and NCS-7. All three ceKChIPs alter electrical characteristics of SHL-1 currents by slowing down inactivation kinetics and shifting voltage dependence of activation to more hyperpolarizing potentials. Native SHL-1 current is completely abolished in cultured myocytes of Triple KO worms in which all three KChIP genes are deleted (Chen et al. 2015).
Example: Shal of Caenorhabditis elegans [Eukaryota, Metazoa, Nematoda]
Substrates: potassium(1+)
Protein: shl-1 (Q95XD1) - SHaL family of potassium channels - Caenorhabditis elegans - 7 TMS

1.A.1.2.22  K+ channel, jShak1 of 487 aas and 6 TMSs. Intramolecular interactions control voltage sensitivity (Sharmin and Gallin 2016).
Example: jShak1 of Polyorchis penicillatus (Hydromedusa; jellyfish) [Eukaryota, Metazoa, Cnidaria]
Substrates: potassium(1+)
Protein: Q26094 - Potassium channel homolog - Polyorchis penicillatus (Hydromedusa) - 7 TMS

1.A.1.2.23  Voltage-gated potassium channel subunit Kv8.2, KCNC2, of 545 aas and 6 TMSs. Mutation causes central ellipsoid loss which involves cone dystrophy with supernormal rod electroretinogram. It is a monogenic disease due to KCNV2 gene mutations that affect KCNC2 channel function in rod and cone photoreceptors (Xu et al. 2017).
Example: KCNC2 of Homo sapiens [Eukaryota, Metazoa, Chordata]
Protein: KCNV2 (Q8TDN2) - Potassium voltage-gated channel subfamily V member 2 - Homo sapiens (Human) - 7 TMS - Cell membrane / Multi-pass membrane protein

1.A.1.2.24  Voltage-gated K+ channel, KCNC1 (Kv3.1) of 511 aas and 6 TMSs. It plays an important role in the rapid repolarization of fast-firing brain neurons. The channel opens in response to the voltage difference across the membrane, forming a potassium-selective channel through which potassium ions pass in accordance with their electrochemical gradient (Muona et al. 2015). Can form functional homotetrameric channels and heterotetrameric channels that contain variable proportions of KCNC2 (TC# 1.A.1.2.23), and possibly other family members as well. Contributes to fire sustained trains of very brief action potentials at high frequency in pallidal neurons. Causes various genetic neurological disorders when functioning abnormally such as attention deficit/hyperactivity (Yuan et al. 2017), myoclonus epilepsy and ataxia (Oliver et al. 2017) and intellectual disability (Poirier et al. 2017). The lipid environment, including 7-ketocholesterol (7KC), 24S-hydroxycholesterol (24S-OHC) and tetracosanoic acid (C24:0) affects Kv3.1b channel expression/functionality (Bezine et al. 2018).
Example: KCNC1 of Homo sapiens [Eukaryota, Metazoa, Chordata]
Substrates: potassium(1+)
Proteins: KCNV2 (Q8TDN2) - Potassium voltage-gated channel subfamily V member 2 - Homo sapiens (Human) - 7 TMS - Cell membrane / Multi-pass membrane protein; KCNC1 (P48547) - Voltage-gated potassium channel KCNC1 - Homo sapiens (Human) - 7 TMS

1.A.1.2.25  Potassium voltage-gated channel subfamily B member 2, Kv2.2 or KCNB2 of 911 aas and 6 TMSs. Selective expression of HERG (TC# 1.A.1.20.1) and Kv2 channels influences proliferation of uterine cancer cells (Suzuki and Takimoto 2004).
Example: Kv2.2 of Homo sapiens [Eukaryota, Metazoa, Chordata]
Substrates: potassium(1+)
Protein: KCNB2 (Q92953) - Potassium voltage-gated channel subfamily B member 2 - Homo sapiens (Human) - 7 TMS - Cell membrane / Multi-pass membrane protein

1.A.1.2.26  Potassium voltage-gated channel subfamily G member 4, KCNG4, of 519 aas and 6 TMSs. Potassium channel subunit that does not form functional channels by itself, but can form functional heterotetrameric channels with KCNB1; modulates the delayed rectifier voltage-gated potassium channel activation and deactivation rates of KCNB1 (Mederos Y Schnitzler et al. 2009).
Example: KCNG4 of Homo sapiens [Eukaryota, Metazoa, Chordata]
Substrates: potassium(1+)
Protein: KCNG4 (Q8TDN1) - Voltage-gated potassium channel regulatory subunit KCNG4 - Homo sapiens (Human) - 6 TMS - Cell membrane / Multi-pass membrane protein

1.A.1.2.27  Potassium voltage-gated channel subfamily G member 1, KCNG1, of 513 aas and 6 TMSs. Expressed in brain and placenta, and at much lower levels in kidney and pancreas (Su et al. 1997). This potassium channel subunit does not form functional channels by itself, but can form functional heterotetrameric channels with KCNB1. It modulates the delayed rectifier voltage-gated potassium channel activation and deactivation rates of KCNB1 (Mederos Y Schnitzler et al. 2009). KCNG1 mutations cause a syndromic form of congenital neuromuscular channelopathy (Jacinto et al. 2021).
Example: KCNG1 of Homo sapiens [Eukaryota, Metazoa, Chordata]
Protein: KCNG1 (Q9UIX4) - Voltage-gated potassium channel regulatory subunit KCNG1 - Homo sapiens (Human) - 4 TMS - Cell membrane / Multi-pass membrane protein

1.A.1.2.28  Potassium voltage-gated channel subfamily D member 1, Kv4.1 of 647 aas and 6 TMSs. It is the pore-forming α-subunit of a voltage-gated rapidly inactivating A-type potassium channel. It may contribute to I(To) current in the heart and I(Sa) current in neurons. Channel properties are modulated by interactions with other α-subunits and with regulatory subunits, KChIP-1 and DPPX-S. The complex voltage-dependent gating rearrangements are not limited to the membrane-spanning core but include the intracellular T1-T1 tetramerization domains interface (Wang and Covarrubias 2006). Artemisinin has an antiarrhythmic effect on wedge preparation models of Brugada syndrome (BrS). It may work by inhibiting potassium channels including I(to) channels, subsequently suppressing ventricular tachycardia/ventricular fibrillation (Jeong et al. 2023). The Kv4 potassium channel modulator NS5806 attenuates cardiac hypertrophy (Cai et al. 2024). KCND1 variants play roles in an X-linked neurodevelopmental disorder with variable expressivity (Kalm et al. 2024).
Example: Kv4.1 of Homo sapiens [Eukaryota, Metazoa, Chordata]
Substrates: potassium(1+)
Protein: KCND1 (Q9NSA2) - A-type voltage-gated potassium channel KCND1 - Homo sapiens (Human) - 6 TMS - Membrane / Multi-pass membrane protein

1.A.1.2.29  K+ channel of 529 aas and 6 TMSs, Kv1.6 or KCNA6. It can form functional homotetrameric channels and heterotetrameric channels that contain variable proportions of KCNA1, KCNA2, KCNA4, KCNA6, and possibly other family members (). channel properties depend on the type of alpha subunits that are part of the channel. Channel properties are modulated by cytoplasmic beta subunits that regulate the subcellular location of the alpha subunits and promote rapid inactivation (By similarity). Homotetrameric channels display rapid activation and slow inactivation (Grupe et al. 1990). It is inhibited by 0.6 μM β-defensin 3 (BD3) (Zhang et al. 2018) as well as by neurotoxic cone snail peptide μ-GIIIA and other conotoxins (Leipold et al. 2017). An artificial pore blocker acts specifically on voltage-gated potassium channel isoform KV1.6 (Gigolaev et al. 2022).
Example: Kv1.6 of Homo sapiens [Eukaryota, Metazoa, Chordata]
Substrates: potassium(1+)
Protein: KCNA6 (P17658) - Potassium voltage-gated channel subfamily A member 6 - Homo sapiens (Human) - 7 TMS - Cell membrane / Multi-pass membrane protein

1.A.1.2.30  Potassium channel protein of 542 aas and 10 TMSs in a 2 + 2 + 6 TMS toplogy, where the last 6 TMSs comprise the voltage-gated K+ channel.
Example: K+ channel of Haloplasma contractile [Bacteria, Mycoplasmatota]
Protein: ERJ13314 - ERJ13314.1 Potassium channel putative protein - Haloplasma contractile SSD-17B - 12 TMS

1.A.1.2.31  The KCNA4 OR Kv1.4 K+ channel of 653 aas and 6 TMSs (potassium voltage-gated channel subfamily A member 4). The channel alternates between opened and closed conformations in response to the voltage difference across the membrane (Ramaswami et al. 1990); Po et al. 1993).It can form functional homotetrameric channels and heterotetrameric channels that contain variable proportions of KCNA1, KCNA2, KCNA4, KCNA5, and possibly other family members; channel properties depend on the type of alpha subunits that are part of the channel (Po et al. 1993). Channel properties are modulated by cytoplasmic beta subunits that regulate the subcellular location of the alpha subunits and promote rapid inactivation. In vivo, membranes probably contain a mixture of heteromeric potassium channel complexes. The molecular basis for the inactivation of the channel by the antidepressant, metergoline, has been presented (Bai et al. 2018).
Example: KCNA4 of Homo sapiens [Eukaryota, Metazoa, Chordata]
Substrates: potassium(1+)
Protein: KCNA4 (P22459) - Potassium voltage-gated channel subfamily A member 4 - Homo sapiens (Human) - 7 TMS - Cell membrane / Multi-pass membrane protein

1.A.1.2.32  Potassium voltage-gated channel subfamily G member 4 of 535 aas and 6 TMSs + P-loop between TMSs 5 and 6, where the entire channel domain is between residues 220 - 460. The voltage gated (Kv) slow-inactivating delayed rectifier channel regulates the development of hollow organs of the zebrafish. The functional channel consists of the tetramer of electrically active Kcnb1 (Kv2.1) subunits and Kcng4b (Kv6.4) modulatory or electrically silent subunits (Jędrychowska et al. 2024). This channel is found in fish but not mammals.
Example: Kcng4a of Danio rerio (Zebrafish) (Brachydanio rerio) [Eukaryota, Metazoa, Chordata]
Substrates: potassium(1+)
Protein: XP_009301775.1 - potassium voltage-gated channel subfamily G member 4 - Danio rerio - 7 TMS

1.A.1.2.33  The BTB/POZ domain-containing protein KCTD1 (Potassium Channel Tetramerization Domain-containing protein) of 257 aas and 0 TMSs.
Example: BCTD1 of Homo sapiens [None, Metazoa, Chordata]
Protein: KCTD1 (Q719H9) - BTB/POZ domain-containing protein KCTD1 - Homo sapiens (Human) - Nucleus

1.A.1.3.1  Ca2+-activated K+ channel
Example: Ca2+-activated K+ channel of Drosophila melanogaster [Animals]
Protein: slo (Q03720) - Calcium-activated potassium channel slowpoke - Drosophila melanogaster (Fruit fly) - 7 TMS - Membrane / Multi-pass membrane protein
PMIDs: 1857984, 1497890, 10731132, 12537572, 12537569, 8774450, 7666207, 9502797, 9539129, 10234050, 10230800, 11274367, 12019304
Pfam: PF03493, PF00520

1.A.1.3.2  Large conductance Ca2+- and voltage-activated K+ channel, α-subunit, BKCa or MaxiK (functions with four β-subunits encoded by genes KCNMB1-4 in humans; inhibited by 3 scorpion toxins, charybda toxin, iberiotoxin and slotoxin) (forms a 'Ca2+ nanodomain' complex with Cav1.2 (L-type; 1.A.1.11.4), Cav2.1 (P/Q-type; 1.A.1.11.5), Cav2.2 (N-type; 1.A.1.11.6) where Ca2+ influx through the Cav channel activates BKCa) (Berkefeld et al., 2006; Romanenko et al., 2006). The RCK2 domain is a Ca2+ sensor (Yusifov et al., 2008). A structural motif in the C-terminal tail of Slo1 confers carbon monoxide sensitivity to human BK(Ca) channels (Williams et al., 2008; Hou et al., 2008). Present in the inner mitochondrial membrane of rat brain (Douglas et al., 2006).The Stress-Axis Regulated Exon (STREX) is responsible for stretch sensitivity.
Example: BKCa or MaxiK channel of Rattus norvegicus (NP_114016) [Animals]
Substrates: iron(2+), potassium(1+), calcium(1+)
Protein: Kcnma1 (Q62976) - Calcium-activated potassium channel subunit alpha-1 - Rattus norvegicus (Rat) - 7 TMS - Endoplasmic reticulum membrane / Multi-pass membrane protein
PMIDs: 9403560, 10651830, 10384881, 16166559, 11278440
Pfam: PF03493, PF00520, PF02254

1.A.1.3.3  Ca2+-activated K+ channel Slo-1 (Maxi K; BK channel) (ethanol-activated; responsible for intoxication) (Davies et al., 2003); tyrosyl phosphorylation regulates BK channels via cortactin (Tian et al. 2008a), but palmitoylation gates phosphorylation-dependent regulation of BK potassium channels (Tian et al., 2008b). Also regulated by Mg2+ which mediates interaction between the voltage sensor and cytosolic domain to activate BK channels (Yang et al., 2007).
Example: BK K+ channel of Caenorhabditis elegans (Q95V25) [Animals]
Protein: slo-1 (Q95V25) - Calcium-activated potassium channel slo-1 - Caenorhabditis elegans - 8 TMS - Membrane / Multi-pass membrane protein
PMIDs: 11738032, 9851916, 14675531
Pfam: PF03493, PF00520

1.A.1.3.4  The intracellularly Na+ and Cl--activated delayed rectifier K+ channel, rSlo2 (Slack) (provides protection against ischemia (Yuan et al., 2003). The N-terminal domain of Slack determines the formation and trafficking of Slick/Slack heteromeric sodium-activated potassium channels (Chen et al., 2009).
Example: rSlo2 of Caenorhabditis elegans (Q9Z258) [Animals]
Substrates: potassium(1+)
Protein: Kcnt1 (Q9Z258) - Potassium channel subfamily T member 1 - Rattus norvegicus (Rat) - 7 TMS - Cell membrane / Multi-pass membrane protein
PMIDs: 10196543, 12442315, 12628167, 16045448, 16687497
Pfam: PF03493, PF07885

1.A.1.3.5  Sperm Slo3 high conductance K+ channel, activated by voltage and intracellular alkalinization. In sperm, it gives rise to pH-dependent outwardly rectifying K+ currents. (required for the ensuing acrosome reaction; activated by phosphatidylinositol 4,5-bisphosphate (PIP(2)) (Tang et al., 2010). The Slo3 cytosolic module confers pH-dependent regulation whereas the Slo1 (TC# 1.A.1.3.2) cytosolic module confers Ca2+-dependent regulation (Xia et al. 2004). When mammalian sperm are released in the female reproductive tract, they are incapable of fertilizing the oocyte. They need a prolonged exposure to the alkaline medium of the female genital tract before their flagellum gets hyperactivated and the acrosome reaction can take place, allowing the sperm to interact with the oocyte (de Prelle et al. 2022). Ionic fluxes across the sperm membrane are involved in two essential aspects of capacitation: the increase in intracellular pH and membrane hyperpolarization. The SLO3 potassium channel and the sNHE sodium-proton exchanger are necessary for the capacitation process to occur. As the SLO3 channel is activated by an increase in intracellular pH and sNHE is activated by hyperpolarization, they act together as a positive feedback system (de Prelle et al. 2022).
Example: Slo3 of Mus musculus (O54982) [Eukaryota, Metazoa, Chordata]
Substrates: potassium(1+)
Protein: Kcnu1 (O54982) - Potassium channel subfamily U member 1 - Mus musculus (Mouse) - 6 TMS - Membrane / Multi-pass membrane protein
PMIDs: 9452476, 11696614, 11723163, 15201331, 16940555, 16940554
Pfam: PF03493, PF00520

1.A.1.3.6  Human outward rectifying potassium channel, Slo2.1 (also called KCNT2 and Slick) of 1135 aas. Produces rapidly activating outward rectifier K+ currents. Activated by high intracellular sodium and chloride levels. Channel activity is inhibited by ATP and by inhalation of anesthetics such as isoflurane. Inhibited upon stimulation of G-protein coupled receptors such as CHRM1 and GRIA1. Orthologous to 1.A.1.3.4 (Garg et al. 2013) and can form a heteromeric complex with it and several other proteins (see TC# 1.A.1.3.4). Hydrophobic interactions between residues in S5 and the C-terminal end of the pore helix stabilize Slo2.1 channels in a closed state (Suzuki et al. 2016). Despite their apparent high levels of expression, the activities of somatic KNa (Slo2.1 and Slo2.2) channels are tightly regulated by the activity of the Na+/K+ pump (Gray and Johnston 2021).
Example: Slo2.1 of Homo sapiens [Eukaryota, Metazoa, Chordata]
Substrates: potassium(1+)
Protein: KCNT2 (Q6UVM3) - Potassium channel subfamily T member 2 - Homo sapiens (Human) - 7 TMS - Cell membrane / Multi-pass membrane protein

1.A.1.3.7  Slo2.2 sodium-activated potassium channel subfamily T member 1 of 1217 aas and 6 putative N-terminal TMSs plus a P-loop. Cryo electron microscopic structures of the chicken orthologue at 4.5 Å resolution has been solved, revealing a large cytoplasmic gating ring in which resides the Na+-binding site and a transmembrane domain that closely resembles voltage-gated K+ channels (Hite et al. 2015).
Example: Slo2.2 of Homo sapiens [Eukaryota, Metazoa, Chordata]
Substrates: potassium(1+)
Protein: C9J9Y7 - Potassium channel subfamily T member 1 - Homo sapiens (Human) - 8 TMS
Structures: 5a6e

1.A.1.3.8  SLOwpoke K+ channel, SLO-2 or Slo2, of 1107 aas and 6 TMSs, present in motor neurons. It has six putative TMSs with a K+-selective pore and a large C-terminal cytosolic domain (Lim et al. 1999). Its requirements for both Cl- and Ca2+ are synergistic and associated with the same functional domain (Yuan et al. 2000) which serves to counteract hypoxia stress when cytoplasmic Cl- and Ca2+ concentrations increase (Yuan et al. 2003; Santi et al. 2003). SLO2 protects from hypoxic injury by increasing the permeability of the mitochondrial inner membrane to K+ (Wojtovich et al. 2011). SLO-2 is functionally coupled with CaV1 and regulates neurotransmitter release (Liu et al. 2014). Partially responsible for action potential repolarization during synaptic transmission (Ford and Davis 2014).
Example: Slo-2 of Caenorhabditis elegans [Eukaryota, Metazoa, Nematoda]
Substrates: potassium(1+)
Protein: slo-2 (G5EDJ1) - SLO-2 potassium channel - Caenorhabditis elegans - 4 TMS

1.A.1.3.9  Voltage-gated calcium-activated potassium channel of 862 aas and 6 or 7 TMSs.
Example: VIC protein of Entamoeba histolytica [Eukaryota, Evosea]
Substrates: potassium(1+)
Protein: C4LXR7 - Calcium-gated potassium channel protein, putative - Entamoeba histolytica - 7 TMS

1.A.1.3.10  Calcium-, magnesium- and voltage-activated K+ channel, Slo1 (Kcma1; KCNMA, KCNMA1), a BK channel, of 1236 aas and 6 N-terminal TMSs. Its activation dampens the excitatory events that elevate the cytosolic Ca2+ concentration and/or depolarize the cell membrane. It therefore contributes to repolarization of the membrane potential, and it plays a key role in controlling excitability in a number of systems. Ethanol and carbon monoxide-bound heme increase channel activation while heme inhibits channel activation (Tang et al. 2003). The molecular structures of the human Slo1 channel in complex with beta4 has been solved revealing four beta4 subunits, each containing two transmembrane helices, encircling Slo1, contacting it through helical interactions inside the membrane. On the extracellular side, beta4 forms a tetrameric crown over the pore. Structures with high and low Ca2+ concentrations show that identical gating conformations occur in the absence and presence of beta4, implying that beta4 serves to modulate the relative stabilities of 'pre-existing' conformations rather than creating new ones (Tao and MacKinnon 2019). BK channels show increased activities in Angelman syndrome due to genetic defects in the ubiquitin protein ligase E3A (UBE3A) gene (Sun et al. 2019). It is a large-conductance potassium (BK) channel that can be synergistically and independently activated by membrane voltage and intracellular Ca2+. The only covalent connection between the cytosolic Ca2+-sensing domain and the TM pore and voltage sensing domains is a 15-residue 'C-linker' which plays a direct role in mediating allosteric coupling between BK domains (Yazdani et al. 2020). Site specific deacylation by the alpha/beta acyl-hydrolase domain-containing protein 17A, ABHD17a (Q96GS6, 310 aas), controls BK channel splice variant activity (McClafferty et al. 2020). Compared with the structure of isolated hSlo1 Ca2+ sensing gating rings, two opposing subunits in hBK unfurled, resulting in a wider opening towards the transmembrane region of hBK. In the pore gate domain, two opposing subunits moved downwards relative to the two other subunits (Tonggu and Wang 2022). A gating lever, mediated by S4/S5 segment interactions within the transmembrane domain, rotates to engage and stabilize the open conformation of the S6 inner pore helix upon V sensor activation (Sun and Horrigan 2022). An indirect pathway, mediated by the carboxyl-terminal cytosolic domain (CTD) and C-linker connects the CTD to S6, and stabilizes the closed conformation when V sensors are at rest (Sun and Horrigan 2022). Co-dependent regulation of p-BRAF (TC# 8.A.23.1.48) and the potassium channel KCNMA1 levels drives glioma progression (Xie et al. 2023). Potassium channelopathies associated with epilepsy-related syndromes and directions for therapeutic interventionhave been reviewed (Gribkoff and Winquist 2023). The influx of Ca2+, mediated by the hypotonic-induced activation of mechanosensitive channels, is a key step for opening both the BK(Ca) and the IK(Ca) channels. The influx of Ca2+, mediated by the hypotonic-induced activation of mechanosensitive channels, is a key step for opening both the BK(Ca) and the IK(Ca) (TC# 1.A.1.16.2) channels (Michelucci et al. 2023). Disease-associated KCNMA1 variants decrease circadian clock robustness in channelopathy mouse models (Dinsdale et al. 2023). High-resolution structures illuminate key principles underlying voltage and LRRC26 regulation of Slo1 channels (Kallure et al. 2023). Kcnma1 is involved in mitochondrial homeostasis in diabetes-related skeletal muscle atrophy (Gao et al. 2023). Activation of BK channels prevents diabetes-induced osteopenia by regulating mitochondrial Ca2+ and SLC25A5/ANT2-PINK1-PRKN-mediated mitophagy (Jiang et al. 2024). Mammalian Ca2+-dependent Slo K+ channels can stably associate with auxiliary γ subunits which fundamentally alter their behavior. The four γ subunits reduce the need for voltage-dependent activation and, thereby, allow Slo to open independently of an action potential. Using cryo-EM, Redhardt et al. 2024 revealed how the transmembrane helix of γ1/LRRC26 binds and presumably stabilizes the activated voltage-sensor domain of Slo1. Transmembrane determinants of voltage-gating differences between BK (Slo1) and Slo3 channels have been identified (Li et al. 2024). Mutations in the Slo1's TMS5 and TMS6 revealed three residues (I233, L302, and M304) that may play crucial roles in the allosteric coupling between the voltage sensors and the pore gate. Mitochondria are implicated in phenomena such as cytoprotection, cellular senescence, tumor metabolism, and inflammation. The basis for these processes relies on mitochondria such as the synthesis of reactive oxygen species or biophysical properties such as the integrity of the inner mitochondrial membrane. The transport of potassium cations plays a role in these events. K+ influx is mediated by potassium channels present in the inner mitochondrial membrane. Walewska et al. 2018 presented an overview of the properties of mitochondrial large-conductance calcium-activated and mitochondrial ATP-regulated potassium channels. This concerns the role of mitochondrial potassium channels in cellular senescence, and interactions with other mitochondrial proteins or small molecules such as quercetin, hemin, and hydrogen sulfide. Hypoxia and ischemic stroke modify cerebrovascular tone by upregulating endothelial BK(Ca) channels in mammals (Staehr et al. 2025). GRIN2B disease-associated mutations disrupt the functions of BK channels and NMDA receptor signaling nanodomains (Martínez-Lázaro et al. 2025).
Example: Kcma1 of Homo sapiens [Eukaryota, Metazoa, Chordata]
Substrates: potassium(1+)
Protein: KCNMA1 (Q12791) - Calcium-activated potassium channel subunit alpha-1 - Homo sapiens (Human) - 7 TMS - Cell membrane / Multi-pass membrane protein
Structures: 2K44, 3MT5, 3NAF, 6ND0, 6V22, 6V35, 6V38, 6V3G, 6V5A